Organism: Baumannia cicadellinicola subsp. Homalodisca coagulata

Sub-pathway: (R)-lactate from methylglyoxal
Step 2 of 2: Hydroxyacylglutathione hydrolase, gene gloB (BCI_0475), UniProt Q1LT01, EC 3.1.2.6
  an S-(2-hydroxyacyl)glutathione + H2O = a 2-hydroxy carboxylate + glutathione + H(+) [RHEA:21864]
  Cofactors: Zn(2+)
  Function: Thiolesterase that catalyzes the hydrolysis of S-D-lactoyl-glutathione to form glutathione and D-lactic acid.
  Evidence for the pathway: by sequence model

Pathway: methylglyoxal degradation (secondary metabolite metabolism) in Baumannia cicadellinicola subsp. Homalodisca coagulata.
